Transport, Inner Membrane in Escherichia coli KO11FL (part 1 of 2)
Subsystem of iEKO11_1354, a genome-scale metabolic model of Escherichia coli KO11FL. It holds 329 reactions and 244 genes.

1. 1,2 diacylglycerol transport via flipping (periplasm to cytoplasm, n-C12:0)
   1,2-Diacyl-sn-glycerol (didodecanoyl, n-C12:0) [periplasm] => 1,2-Diacyl-sn-glycerol (didodecanoyl, n-C12:0) [cytosol]

2. 1,2 diacylglycerol transport via flipping (periplasm to cytoplasm, n-C14:0)
   1,2-Diacyl-sn-glycerol (ditetradecanoyl, n-C14:0) [periplasm] => 1,2-Diacyl-sn-glycerol (ditetradecanoyl, n-C14:0) [cytosol]

3. 1,2 diacylglycerol transport via flipping (periplasm to cytoplasm, n-C14:1)
   1,2-Diacyl-sn-glycerol (ditetradec-7-enoyl, n-C14:1) [periplasm] => 1,2-Diacyl-sn-glycerol (ditetradec-7-enoyl, n-C14:1) [cytosol]

4. 1,2 diacylglycerol transport via flipping (periplasm to cytoplasm, n-C16:0)
   1,2-Diacyl-sn-glycerol (dihexadecanoyl, n-C16:0) [periplasm] => 1,2-Diacyl-sn-glycerol (dihexadecanoyl, n-C16:0) [cytosol]

5. 1,2 diacylglycerol transport via flipping (periplasm to cytoplasm, n-C16:1)
   1,2-Diacyl-sn-glycerol (dihexadec-9-enoyl, n-C16:1) [periplasm] => 1,2-Diacyl-sn-glycerol (dihexadec-9-enoyl, n-C16:1) [cytosol]

6. 1,2 diacylglycerol transport via flipping (periplasm to cytoplasm, n-C18:0)
   1,2-Diacyl-sn-glycerol (dioctadecanoyl, n-C18:0) [periplasm] => 1,2-Diacyl-sn-glycerol (dioctadecanoyl, n-C18:0) [cytosol]

7. 1,2 diacylglycerol transport via flipping (periplasm to cytoplasm, n-C18:1)
   1,2-Diacyl-sn-glycerol (dioctadec-11-enoyl, n-C18:1) [periplasm] => 1,2-Diacyl-sn-glycerol (dioctadec-11-enoyl, n-C18:1) [cytosol]

8. (R)-Propane-1,2-diol facilitated transport (periplasm)
   (R)-Propane-1,2-diol [periplasm] <=> (R)-Propane-1,2-diol [cytosol]

9. (S)-Propane-1,2-diol facilitated transport (periplasm)
   (S)-Propane-1,2-diol [periplasm] <=> (S)-Propane-1,2-diol [cytosol]

10. 1,4-alpha-D-glucan transport via ABC system (periplasm)
   1,4-alpha-D-glucan [periplasm] + ATP [cytosol] + H2O [cytosol] => 1,4-alpha-D-glucan [cytosol] + ADP [cytosol] + H+ [cytosol] + Phosphate [cytosol]
   Genes: EKO11_4289 and EKO11_4290 and EKO11_4291 and EKO11_4287

11. 2,3-diaminopropionate transport in via proton symport
   2,3-diaminopropionate [periplasm] + H+ [periplasm] => 2,3-diaminopropionate [cytosol] + H+ [cytosol]

12. 2-Acyl-sn-glycero-3-phosphatidate (n-C12:0) transporter via facilitated diffusion (periplasm)
   2-dodecanoyl-sn-glycerol 3-phosphate [periplasm] => 2-dodecanoyl-sn-glycerol 3-phosphate [cytosol]
   Genes: EKO11_0905

13. 2-Acyl-sn-glycero-3-phosphatidate (n-C14:0) transporter via facilitated diffusion (periplasm)
   2-tetradecanoyl-sn-glycerol 3-phosphate [periplasm] => 2-tetradecanoyl-sn-glycerol 3-phosphate [cytosol]
   Genes: EKO11_0905

14. 2-Acyl-sn-glycero-3-phosphatidate (n-C14:1) transporter via facilitated diffusion (periplasm)
   2-tetradec-7-enoyl-sn-glycerol 3-phosphate [periplasm] => 2-tetradec-7-enoyl-sn-glycerol 3-phosphate [cytosol]
   Genes: EKO11_0905

15. 2-Acyl-sn-glycero-3-phosphatidate (n-C16:0) transporter via facilitated diffusion (periplasm)
   2-hexadecanoyl-sn-glycerol 3-phosphate [periplasm] => 2-hexadecanoyl-sn-glycerol 3-phosphate [cytosol]
   Genes: EKO11_0905

16. 2-Acyl-sn-glycero-3-phosphatidate (n-C16:1) transporter via facilitated diffusion (periplasm)
   2-hexadec-9-enoyl-sn-glycerol 3-phosphate [periplasm] => 2-hexadec-9-enoyl-sn-glycerol 3-phosphate [cytosol]
   Genes: EKO11_0905

17. 2-Acyl-sn-glycero-3-phosphatidate (n-C18:0) transporter via facilitated diffusion (periplasm)
   2-octadecanoyl-sn-glycerol 3-phosphate [periplasm] => 2-octadecanoyl-sn-glycerol 3-phosphate [cytosol]
   Genes: EKO11_0905

18. 2-Acyl-sn-glycero-3-phosphatidate (n-C18:1) transporter via facilitated diffusion (periplasm)
   2-octadec-11-enoyl-sn-glycerol 3-phosphate [periplasm] => 2-octadec-11-enoyl-sn-glycerol 3-phosphate [cytosol]
   Genes: EKO11_0905

19. 2-Acyl-sn-glycero-3-phosphoethanolamine (n-C12:0) transporter via facilitated diffusion (periplasm)
   2-Acyl-sn-glycero-3-phosphoethanolamine (n-C12:0) [periplasm] => 2-Acyl-sn-glycero-3-phosphoethanolamine (n-C12:0) [cytosol]
   Genes: EKO11_0905

20. 2-Acyl-sn-glycero-3-phosphoethanolamine (n-C14:0) transporter via facilitated diffusion (periplasm)
   2-Acyl-sn-glycero-3-phosphoethanolamine (n-C14:0) [periplasm] => 2-Acyl-sn-glycero-3-phosphoethanolamine (n-C14:0) [cytosol]
   Genes: EKO11_0905

21. 2-Acyl-sn-glycero-3-phosphoethanolamine (n-C14:1) transporter via facilitated diffusion (periplasm)
   2-Acyl-sn-glycero-3-phosphoethanolamine (n-C14:1) [periplasm] => 2-Acyl-sn-glycero-3-phosphoethanolamine (n-C14:1) [cytosol]
   Genes: EKO11_0905

22. 2-Acyl-sn-glycero-3-phosphoethanolamine (n-C16:0) transporter via facilitated diffusion (periplasm)
   2-Acyl-sn-glycero-3-phosphoethanolamine (n-C16:0) [periplasm] => 2-Acyl-sn-glycero-3-phosphoethanolamine (n-C16:0) [cytosol]
   Genes: EKO11_0905

23. 2-Acyl-sn-glycero-3-phosphoethanolamine (n-C16:1) transporter via facilitated diffusion (periplasm)
   2-Acyl-sn-glycero-3-phosphoethanolamine (n-C16:1) [periplasm] => 2-Acyl-sn-glycero-3-phosphoethanolamine (n-C16:1) [cytosol]
   Genes: EKO11_0905

24. 2-Acyl-sn-glycero-3-phosphoethanolamine (n-C18:0) transporter via facilitated diffusion (periplasm)
   2-Acyl-sn-glycero-3-phosphoethanolamine (n-C18:0) [periplasm] => 2-Acyl-sn-glycero-3-phosphoethanolamine (n-C18:0) [cytosol]
   Genes: EKO11_0905

25. 2-Acyl-sn-glycero-3-phosphoethanolamine (n-C18:1) transporter via facilitated diffusion (periplasm)
   2-Acyl-sn-glycero-3-phosphoethanolamine (n-C18:1) [periplasm] => 2-Acyl-sn-glycero-3-phosphoethanolamine (n-C18:1) [cytosol]
   Genes: EKO11_0905

26. 2-Acyl-sn-glycero-3-phosphoglycerol (n-C12:0) transporter via facilitated diffusion (periplasm)
   2-Acyl-sn-glycero-3-phosphoglycerol (n-C12:0) [periplasm] => 2-Acyl-sn-glycero-3-phosphoglycerol (n-C12:0) [cytosol]
   Genes: EKO11_0905

27. 2-Acyl-sn-glycero-3-phosphoglycerol (n-C14:0) transporter via facilitated diffusion (periplasm)
   2-Acyl-sn-glycero-3-phosphoglycerol (n-C14:0) [periplasm] => 2-Acyl-sn-glycero-3-phosphoglycerol (n-C14:0) [cytosol]
   Genes: EKO11_0905

28. 2-Acyl-sn-glycero-3-phosphoglycerol (n-C14:1) transporter via facilitated diffusion (periplasm)
   2-Acyl-sn-glycero-3-phosphoglycerol (n-C14:1) [periplasm] => 2-Acyl-sn-glycero-3-phosphoglycerol (n-C14:1) [cytosol]
   Genes: EKO11_0905

29. 2-Acyl-sn-glycero-3-phosphoglycerol (n-C16:0) transporter via facilitated diffusion (periplasm)
   2-Acyl-sn-glycero-3-phosphoglycerol (n-C16:0) [periplasm] => 2-Acyl-sn-glycero-3-phosphoglycerol (n-C16:0) [cytosol]
   Genes: EKO11_0905

30. 2-Acyl-sn-glycero-3-phosphoglycerol (n-C16:1) transporter via facilitated diffusion (periplasm)
   2-Acyl-sn-glycero-3-phosphoglycerol (n-C16:1) [periplasm] => 2-Acyl-sn-glycero-3-phosphoglycerol (n-C16:1) [cytosol]
   Genes: EKO11_0905

31. 2-Acyl-sn-glycero-3-phosphoglycerol (n-C18:0) transporter via facilitated diffusion (periplasm)
   2-Acyl-sn-glycero-3-phosphoglycerol (n-C18:0) [periplasm] => 2-Acyl-sn-glycero-3-phosphoglycerol (n-C18:0) [cytosol]
   Genes: EKO11_0905

32. 2-Acyl-sn-glycero-3-phosphoglycerol (n-C18:1) transporter via facilitated diffusion (periplasm)
   2-Acyl-sn-glycero-3-phosphoglycerol (n-C18:1) [periplasm] => 2-Acyl-sn-glycero-3-phosphoglycerol (n-C18:1) [cytosol]
   Genes: EKO11_0905

33. 5-Dehydro-D-gluconate transport via proton symport, reversible (periplasm)
   5-Dehydro-D-gluconate [periplasm] + H+ [periplasm] <=> 5-Dehydro-D-gluconate [cytosol] + H+ [cytosol]
   Genes: EKO11_4048

34. 3-hydroxypropionate transport via proton symport (periplasm)
   3-Hydroxypropanoate [cytosol] + H+ [cytosol] => 3-Hydroxypropanoate [periplasm] + H+ [periplasm]

35. 5-Methylthio-D-ribose transport via proton symport (periplasm)
   5-Methylthio-D-ribose [cytosol] + H+ [cytosol] => 5-Methylthio-D-ribose [periplasm] + H+ [periplasm]

36. Acetaldehyde reversible transport (periplasm)
   Acetaldehyde [periplasm] <=> Acetaldehyde [cytosol]
   Genes: none (spontaneous)

37. N-Acetyl-D-glucosamine transport via PEP:Pyr PTS  (periplasm)
   N-Acetyl-D-glucosamine [periplasm] + Phosphoenolpyruvate [cytosol] => N-Acetyl-D-glucosamine 6-phosphate [cytosol] + Pyruvate [cytosol]
   Genes: (EKO11_1311 and EKO11_2733 and EKO11_1313 and EKO11_1312) or (EKO11_3198 and EKO11_1313 and EKO11_1312)

38. Pyruvate reversible transport via proton symport (periplasm)
   H+ [periplasm] + Pyruvate [periplasm] <=> H+ [cytosol] + Pyruvate [cytosol]

39. Adenine transport via proton symport (reversible) (periplasm)
   Adenine [periplasm] + H+ [periplasm] <=> Adenine [cytosol] + H+ [cytosol]
   Genes: EKO11_0068 or EKO11_4635

40. N-acetyl-D-mannosamine transport via PTS  (periplasm)
   N-Acetyl-D-mannosamine [periplasm] + Phosphoenolpyruvate [cytosol] => N-Acetyl-D-mannosamine 6-phosphate [cytosol] + Pyruvate [cytosol]
   Genes: EKO11_1955 and EKO11_1954 and EKO11_1953 and EKO11_1313 and EKO11_1312

41. N-acetylmuramate transport via PEP:Pyr PTS (periplasm)
   N-Acetylmuramate [periplasm] + Phosphoenolpyruvate [cytosol] => N-acetylmuramate 6-phosphate [cytosol] + Pyruvate [cytosol]
   Genes: EKO11_1311 and EKO11_1300 and EKO11_1313 and EKO11_1312

42. N-acetylneuraminate proton symport (periplasm)
   N-Acetylneuraminate [periplasm] + H+ [periplasm] => N-Acetylneuraminate [cytosol] + H+ [cytosol]
   Genes: EKO11_0500

43. Adenosine transport in via proton symport (periplasm)
   Adenosine [periplasm] + H+ [periplasm] => Adenosine [cytosol] + H+ [cytosol]
   Genes: EKO11_0764 or EKO11_1326

44. Adenosylcobalamin transport via ABC system (periplasm)
   Adenosylcobalamin [periplasm] + ATP [cytosol] + H2O [cytosol] => Adenosylcobalamin [cytosol] + ADP [cytosol] + H+ [cytosol] + Phosphate [cytosol]
   Genes: EKO11_2064 and EKO11_2066 and EKO11_3758

45. O-Acetyl-L-serine export via facilitated transport
   O-Acetyl-L-serine [cytosol] => O-Acetyl-L-serine [periplasm]
   Genes: EKO11_1155 or EKO11_2277

46. Acetate reversible transport via proton symport (periplasm)
   Acetate [periplasm] + H+ [periplasm] <=> Acetate [cytosol] + H+ [cytosol]

47. Na+/Acetate symport (periplasm)
   Acetate [periplasm] + Sodium [periplasm] => Acetate [cytosol] + Sodium [cytosol]
   Genes: EKO11_4253

48. L-alanine transport via ABC system (periplasm)
   L-Alanine [periplasm] + ATP [cytosol] + H2O [cytosol] => ADP [cytosol] + L-Alanine [cytosol] + H+ [cytosol] + Phosphate [cytosol]
   Genes: EKO11_0289 and EKO11_0288 and EKO11_0286 and EKO11_0281 and EKO11_0287

49. L-alanine transport in via proton symport (periplasm)
   L-Alanine [periplasm] + H+ [periplasm] <=> L-Alanine [cytosol] + H+ [cytosol]

50. L-alanine transport in via proton symport (periplasm)
   L-Alanine [periplasm] + H+ [periplasm] => L-Alanine [cytosol] + H+ [cytosol]
   Genes: EKO11_4100

51. 2-oxoglutarate reversible transport via symport (periplasm)
   2-Oxoglutarate [periplasm] + H+ [periplasm] <=> 2-Oxoglutarate [cytosol] + H+ [cytosol]
   Genes: EKO11_1146

52. L-alanine transport in via sodium symport (periplasm)
   L-Alanine [periplasm] + Sodium [periplasm] => L-Alanine [cytosol] + Sodium [cytosol]
   Genes: EKO11_3904

53. D-alanyl-D-alanine (DalaDala) transport via ABC system (periplasm)
   D-Alanyl-D-alanine [periplasm] + ATP [cytosol] + H2O [cytosol] => ADP [cytosol] + D-Alanyl-D-alanine [cytosol] + H+ [cytosol] + Phosphate [cytosol]
   Genes: (EKO11_2333 and EKO11_2334 and EKO11_2335 and EKO11_2336 and EKO11_2337) or (EKO11_0188 and EKO11_0190 and EKO11_0191 and EKO11_0192 and EKO11_0193)

54. Aerobactin transport via ABC system (periplasm)
   Aerobactin [periplasm] + ATP [cytosol] + H2O [cytosol] => ADP [cytosol] + Aerobactin [cytosol] + H+ [cytosol] + Phosphate [cytosol]
   Genes: EKO11_3763 and EKO11_3765 and EKO11_3764

55. Arbutin transport via PEP:Pyr PTS (periplasm)
   Arbutin [periplasm] + Phosphoenolpyruvate [cytosol] => Arbutin 6-phosphate [cytosol] + Pyruvate [cytosol]
   Genes: (EKO11_4627 and EKO11_1313 and EKO11_1312) or (EKO11_1060 and EKO11_1313 and EKO11_1312)

56. L-aspartate transport via ABC system (periplasm), EC 3.6.3.21
   L-Aspartate [periplasm] + ATP [cytosol] + H2O [cytosol] => ADP [cytosol] + L-Aspartate [cytosol] + H+ [cytosol] + Phosphate [cytosol]
   Genes: EKO11_3211 and EKO11_3212 and EKO11_3213 and EKO11_3214

57. L-aspartate transport in via proton symport (periplasm)
   L-Aspartate [periplasm] + H+ [periplasm] <=> L-Aspartate [cytosol] + H+ [cytosol]

58. Aspartate transport via proton symport (2 H) (periplasm)
   L-Aspartate [periplasm] + 2 H+ [periplasm] => L-Aspartate [cytosol] + 2 H+ [cytosol]
   Genes: EKO11_0211

59. L-asparate transport via proton symport (3 H) (periplasm)
   L-Aspartate [periplasm] + 3 H+ [periplasm] => L-Aspartate [cytosol] + 3 H+ [cytosol]
   Genes: EKO11_4180 or EKO11_4196

60. L-aspartate transport in via proton symport (periplasm)
   L-Aspartate [periplasm] + H+ [periplasm] => L-Aspartate [cytosol] + H+ [cytosol]
   Genes: EKO11_4243

61. Beta-alanine transport in via proton symport (periplasm)
   Beta-Alanine [periplasm] + H+ [periplasm] => Beta-Alanine [cytosol] + H+ [cytosol]
   Genes: EKO11_4100

62. L-ascorbate transport via PEP:Pyr PTS (periplasm)
   L-Ascorbate [periplasm] + Phosphoenolpyruvate [cytosol] => L-ascorbate-6-phosphate [cytosol] + Pyruvate [cytosol]
   Genes: EKO11_1313 and EKO11_1312 and EKO11_4117 and ulaB and EKO11_4119

63. Biotin transport via proton symport (periplasm)
   Biotin [periplasm] + H+ [periplasm] => Biotin [cytosol] + H+ [cytosol]

64. L-asparagine transport via ABC system (periplasm)
   L-Asparagine [periplasm] + ATP [cytosol] + H2O [cytosol] => ADP [cytosol] + L-Asparagine [cytosol] + H+ [cytosol] + Phosphate [cytosol]

65. L-asparagine reversible transport via proton symport (periplasm)
   L-Asparagine [periplasm] + H+ [periplasm] <=> L-Asparagine [cytosol] + H+ [cytosol]
   Genes: EKO11_2366

66. Butanesulfonate transport via ABC system (periplasm)
   ATP [cytosol] + Butanesulfonate [periplasm] + H2O [cytosol] => ADP [cytosol] + Butanesulfonate [cytosol] + H+ [cytosol] + Phosphate [cytosol]
   Genes: (EKO11_2894 and EKO11_2897 and EKO11_2896) or (EKO11_3480 and EKO11_3479 and EKO11_3478)

67. Arsenite efflux via ATP hydrolysis (periplasm), EC 3.6.3.16
   Arsenite [cytosol] + ATP [cytosol] + H2O [cytosol] => ADP [cytosol] + Arsenite [periplasm] + H+ [cytosol] + Phosphate [cytosol]
   Genes: EKO11_0240

68. Allantoin transport in via proton symport (periplasm)
   Allantoin [periplasm] + H+ [periplasm] <=> Allantoin [cytosol] + H+ [cytosol]
   Genes: EKO11_3336

69. Cobinamide transport via ABC system (uptake, periplasm), EC 3.6.3.33
   ATP [cytosol] + Cobinamide [periplasm] + H2O [cytosol] => ADP [cytosol] + Cobinamide [cytosol] + H+ [cytosol] + Phosphate [cytosol]
   Genes: EKO11_2064 and EKO11_2066 and EKO11_3758

70. Cob(1)alamin transport via ABC system (periplasm), EC 3.6.3.33
   ATP [cytosol] + Cob(I)alamin [periplasm] + H2O [cytosol] => ADP [cytosol] + Cob(I)alamin [cytosol] + H+ [cytosol] + Phosphate [cytosol]
   Genes: EKO11_2064 and EKO11_2066 and EKO11_3758

71. D-allose transport via ABC system (periplasm)
   D-Allose [periplasm] + ATP [cytosol] + H2O [cytosol] => ADP [cytosol] + D-Allose [cytosol] + H+ [cytosol] + Phosphate [cytosol]
   Genes: EKO11_4231 and EKO11_4230 and EKO11_4232

72. CO2 transporter via diffusion (periplasm)
   CO2 [periplasm] <=> CO2 [cytosol]
   Genes: none (spontaneous)

73. L-Cysteinylglycine (Cys-Gly) transport via ABC system (periplasm)
   ATP [cytosol] + Cys Gly [periplasm] + H2O [cytosol] => ADP [cytosol] + Cys Gly [cytosol] + H+ [cytosol] + Phosphate [cytosol]
   Genes: EKO11_0188 and EKO11_0190 and EKO11_0191 and EKO11_0192 and EKO11_0193

74. Choline transport via ABC system (periplasm)
   ATP [cytosol] + Choline [periplasm] + H2O [cytosol] => ADP [cytosol] + Choline [cytosol] + H+ [cytosol] + Phosphate [cytosol]
   Genes: EKO11_1626 and EKO11_1625 and EKO11_1624 and EKO11_1623

75. Choline transport via proton symport (periplasm)
   Choline [periplasm] + H+ [periplasm] => Choline [cytosol] + H+ [cytosol]
   Genes: EKO11_3531 or EKO11_1972

76. Coprogen transport via ABC system (periplasm)
   ATP [cytosol] + Coprogen [periplasm] + H2O [cytosol] => ADP [cytosol] + Coprogen [cytosol] + H+ [cytosol] + Phosphate [cytosol]
   Genes: EKO11_3763 and EKO11_3765 and EKO11_3764

77. Chitobiose transport via PEP:Pyr PTS (periplasm)
   N,N'-diacetylchitobiose [periplasm] + Phosphoenolpyruvate [cytosol] => Diacetylchitobiose-6-phosphate [cytosol] + Pyruvate [cytosol]
   Genes: EKO11_1312

78. L-carnitine transport via ABC system (periplasm)
   ATP [cytosol] + L-Carnitine [periplasm] + H2O [cytosol] => ADP [cytosol] + L-Carnitine [cytosol] + H+ [cytosol] + Phosphate [cytosol]
   Genes: EKO11_1094 and EKO11_1093 and EKO11_1092

79. L-carnitine outward transport (H+ antiport)
   L-Carnitine [periplasm] + H+ [periplasm] <=> L-Carnitine [cytosol] + H+ [cytosol]
   Genes: EKO11_4208

80. Carnitine/butyrobetaine antiporter (periplasm)
   L-Carnitine [periplasm] + Gamma-butyrobetaine [cytosol] => L-Carnitine [cytosol] + Gamma-butyrobetaine [periplasm]
   Genes: EKO11_3872

81. Cytosine transport in via proton symport (periplasm)
   Cytosine [periplasm] + H+ [periplasm] => Cytosine [cytosol] + H+ [cytosol]
   Genes: EKO11_3506

82. Crotonobetaine transport via ABC system (periplasm)
   ATP [cytosol] + Crotonobetaine [periplasm] + H2O [cytosol] => ADP [cytosol] + Crotonobetaine [cytosol] + H+ [cytosol] + Phosphate [cytosol]
   Genes: EKO11_1094 and EKO11_1093 and EKO11_1092

83. Cronobetaine outward transport (H+ antiport)
   Crotonobetaine [periplasm] + H+ [periplasm] <=> Crotonobetaine [cytosol] + H+ [cytosol]
   Genes: EKO11_4208

84. Cyanate transport via proton symport (periplasm)
   Cyanate [periplasm] + H+ [periplasm] => Cyanate [cytosol] + H+ [cytosol]
   Genes: EKO11_3501

85. D-cysteine uptake via ABC system (periplasm)
   ATP [cytosol] + D-Cysteine [periplasm] + H2O [cytosol] => ADP [cytosol] + D-Cysteine [cytosol] + H+ [cytosol] + Phosphate [cytosol]

86. Deoxycytidine transport in via proton symport (periplasm)
   Deoxycytidine [periplasm] + H+ [periplasm] => Deoxycytidine [cytosol] + H+ [cytosol]
   Genes: EKO11_1326 or EKO11_0764

87. 2-dehydro-3-deoxy-D-gluconate transport via proton symport, reversible (periplasm)
   2-Dehydro-3-deoxy-D-gluconate [periplasm] + H+ [periplasm] <=> 2-Dehydro-3-deoxy-D-gluconate [cytosol] + H+ [cytosol]
   Genes: EKO11_4447

88. Cytidine transport in via proton symport (periplasm)
   Cytidine [periplasm] + H+ [periplasm] => Cytidine [cytosol] + H+ [cytosol]
   Genes: EKO11_1326 or EKO11_0764

89. Deoxyguanosine transport in via proton symport (periplasm)
   Deoxyguanosine [periplasm] + H+ [periplasm] => Deoxyguanosine [cytosol] + H+ [cytosol]
   Genes: EKO11_0764

90. D-lactate transport via proton symport (periplasm)
   H+ [periplasm] + D-Lactate [periplasm] <=> H+ [cytosol] + D-Lactate [cytosol]
   Genes: EKO11_0746

91. Deoxyadenosine transport in via proton symport (periplasm)
   Deoxyadenosine [periplasm] + H+ [periplasm] => Deoxyadenosine [cytosol] + H+ [cytosol]
   Genes: EKO11_0764 or EKO11_1326

92. Dihydroxyacetone transport via facilitated diffusion (periplasm)
   Dihydroxyacetone [periplasm] <=> Dihydroxyacetone [cytosol]

93. D-alanine transport in via proton symport (periplasm)
   D-Alanine [periplasm] + H+ [periplasm] => D-Alanine [cytosol] + H+ [cytosol]
   Genes: EKO11_4100

94. M-diaminopimelic acid ABC transport (periplasm)
   Meso-2,6-Diaminoheptanedioate [periplasm] + ATP [cytosol] + H2O [cytosol] => Meso-2,6-Diaminoheptanedioate [cytosol] + ADP [cytosol] + H+ [cytosol] + Phosphate [cytosol]

95. Deoxyinosine transport in via proton symport (periplasm)
   Deoxyinosine [periplasm] + H+ [periplasm] => Deoxyinosine [cytosol] + H+ [cytosol]
   Genes: EKO11_0764

96. Dimethyl sulfoxide transport via diffusion (periplasm)
   Dimethyl sulfoxide [periplasm] <=> Dimethyl sulfoxide [cytosol]
   Genes: none (spontaneous)

97. D-serine transport in via proton symport (periplasm)
   H+ [periplasm] + D-Serine [periplasm] => H+ [cytosol] + D-Serine [cytosol]
   Genes: EKO11_4100

98. Deoxyuridine transport in via proton symport (periplasm)
   Deoxyuridine [periplasm] + H+ [periplasm] => Deoxyuridine [cytosol] + H+ [cytosol]
   Genes: EKO11_0764 or EKO11_1326

99. Ethanolamine transport in via proton symport
   Ethanolamine [periplasm] + H+ [periplasm] => Ethanolamine [cytosol] + H+ [cytosol]

100. Ethanesulfonate transport via ABC system (periplasm)
   ATP [cytosol] + Ethanesulfonate [periplasm] + H2O [cytosol] => ADP [cytosol] + Ethanesulfonate [cytosol] + H+ [cytosol] + Phosphate [cytosol]
   Genes: EKO11_2894 and EKO11_2897 and EKO11_2896

101. Ethanol reversible transport via diffusion (periplasm)
   Ethanol [periplasm] <=> Ethanol [cytosol]
   Genes: none (spontaneous)

102. Fructose-6-phosphate transport via phosphate antiport (periplasm)
   D-Fructose 6-phosphate [periplasm] + 2 Phosphate [cytosol] => D-Fructose 6-phosphate [cytosol] + 2 Phosphate [periplasm]
   Genes: EKO11_0037

103. Fructoselysine transport via proton symport (periplasm)
   Fructoselysine [periplasm] + H+ [periplasm] => Fructoselysine [cytosol] + H+ [cytosol]
   Genes: EKO11_0374

104. D-fructuronate transport via proton symport, reversible (periplasm)
   D-Fructuronate [periplasm] + H+ [periplasm] <=> D-Fructuronate [cytosol] + H+ [cytosol]
   Genes: EKO11_3994

105. Fructose transport via PEP:Pyr PTS (f6p generating) (periplasm)
   D-Fructose [periplasm] + Phosphoenolpyruvate [cytosol] => D-Fructose 6-phosphate [cytosol] + Pyruvate [cytosol]
   Genes: EKO11_1955 and EKO11_1954 and EKO11_1953 and EKO11_1313 and EKO11_1312

106. D-fructose transport via PEP:Pyr PTS (periplasm)
   D-Fructose [periplasm] + Phosphoenolpyruvate [cytosol] => D-Fructose 1-phosphate [cytosol] + Pyruvate [cytosol]
   Genes: EKO11_1587 and EKO11_1585 and EKO11_1313 and EKO11_1312

107. L-fucose transport via proton symport (periplasm)
   L-Fucose [periplasm] + H+ [periplasm] <=> L-Fucose [cytosol] + H+ [cytosol]
   Genes: EKO11_0967

108. Fumarate transport via proton symport (2 H) (periplasm)
   Fumarate [periplasm] + 2 H+ [periplasm] => Fumarate [cytosol] + 2 H+ [cytosol]
   Genes: EKO11_0211

109. Fumarate transport via proton symport (3 H) (periplasm)
   Fumarate [periplasm] + 3 H+ [periplasm] => Fumarate [cytosol] + 3 H+ [cytosol]
   Genes: EKO11_4180 or EKO11_4196 or EKO11_3244

110. Enterochelin transport (secretion)
   Enterochelin [cytosol] + H+ [periplasm] => Enterochelin [periplasm] + H+ [cytosol]
   Genes: EKO11_3274

111. Sn-glycerol-3-phosphocholine transport via ABC system (periplasm)
   ATP [cytosol] + Sn-Glycero-3-phosphocholine [periplasm] + H2O [cytosol] => ADP [cytosol] + Sn-Glycero-3-phosphocholine [cytosol] + H+ [cytosol] + Phosphate [cytosol]
   Genes: EKO11_0291 and EKO11_0290 and EKO11_0293 and EKO11_0292

112. Sn-glycerol-3-phosphoserine transport via ABC system (periplasm)
   ATP [cytosol] + Glycerophosphoserine [periplasm] + H2O [cytosol] => ADP [cytosol] + Glycerophosphoserine [cytosol] + H+ [cytosol] + Phosphate [cytosol]
   Genes: EKO11_0291 and EKO11_0290 and EKO11_0293 and EKO11_0292

113. Sn-glycerol-3-phosphoethanolamine transport via ABC system (periplasm)
   ATP [cytosol] + Sn-Glycero-3-phosphoethanolamine [periplasm] + H2O [cytosol] => ADP [cytosol] + Sn-Glycero-3-phosphoethanolamine [cytosol] + H+ [cytosol] + Phosphate [cytosol]
   Genes: EKO11_0291 and EKO11_0290 and EKO11_0293 and EKO11_0292

114. Sn-glycerol-3-phosphoglycerol transport via ABC system (periplasm)
   ATP [cytosol] + Glycerophosphoglycerol [periplasm] + H2O [cytosol] => ADP [cytosol] + Glycerophosphoglycerol [cytosol] + H+ [cytosol] + Phosphate [cytosol]
   Genes: EKO11_0291 and EKO11_0290 and EKO11_0293 and EKO11_0292

115. Sn-glycerol-3-phosphoethanolamine transport via ABC system (periplasm)
   ATP [cytosol] + Sn-Glycero-3-phospho-1-inositol [periplasm] + H2O [cytosol] => ADP [cytosol] + Sn-Glycero-3-phospho-1-inositol [cytosol] + H+ [cytosol] + Phosphate [cytosol]
   Genes: EKO11_0291 and EKO11_0290 and EKO11_0293 and EKO11_0292

116. Glucose-6-phosphate transport via phosphate antiport (periplasm)
   D-Glucose 6-phosphate [periplasm] + 2 Phosphate [cytosol] => D-Glucose 6-phosphate [cytosol] + 2 Phosphate [periplasm]
   Genes: EKO11_0037

117. D-gluconate transport via proton symport, reversible (periplasm)
   D-Gluconate [periplasm] + H+ [periplasm] <=> D-Gluconate [cytosol] + H+ [cytosol]
   Genes: EKO11_3994 or EKO11_0306 or EKO11_0328 or EKO11_4048

118. L-galactonate transport via proton symport (periplasm)
   L-Galactonate [periplasm] + H+ [periplasm] => L-Galactonate [cytosol] + H+ [cytosol]
   Genes: EKO11_3957

119. D-galactonate transport via proton symport (periplasm)
   D-Galactonate [periplasm] + H+ [periplasm] => D-Galactonate [cytosol] + H+ [cytosol]
   Genes: EKO11_0012

120. D-galactarte transport via proton symport, reversible (periplasm)
   D-Galactarate [periplasm] + H+ [periplasm] <=> D-Galactarate [cytosol] + H+ [cytosol]
   Genes: EKO11_0979 or EKO11_0592

121. Galactitol transport via PEP:Pyr PTS (periplasm)
   Galactitol [periplasm] + Phosphoenolpyruvate [cytosol] => Galactitol 1-phosphate [cytosol] + Pyruvate [cytosol]
   Genes: EKO11_1660 and EKO11_1661 and EKO11_1662 and EKO11_1313 and EKO11_1312

122. D-glucarate transport via proton symport, reversible (periplasm)
   D-Glucarate [periplasm] + H+ [periplasm] <=> D-Glucarate [cytosol] + H+ [cytosol]
   Genes: EKO11_0592 or EKO11_0979

123. D-galacturonate transport via proton symport, reversible (periplasm)
   D-Galacturonate [periplasm] + H+ [periplasm] <=> D-Galacturonate [cytosol] + H+ [cytosol]
   Genes: EKO11_0626

124. D-glucuronate transport via proton symport, reversible (periplasm)
   D-Glucuronate [periplasm] + H+ [periplasm] <=> D-Glucuronate [cytosol] + H+ [cytosol]
   Genes: EKO11_4447 or EKO11_0626

125. D-glucose transport via ABC system (periplasm), EC 3.6.3.17
   ATP [cytosol] + D-Glucose [periplasm] + H2O [cytosol] => ADP [cytosol] + D-Glucose [cytosol] + H+ [cytosol] + Phosphate [cytosol]
   Genes: EKO11_1605 and EKO11_1604 and EKO11_1606

126. D-galactose transport via ABC system (periplasm), EC 3.6.3.17
   ATP [cytosol] + D-Galactose [periplasm] + H2O [cytosol] => ADP [cytosol] + D-Galactose [cytosol] + H+ [cytosol] + Phosphate [cytosol]
   Genes: (EKO11_1605 and EKO11_1604 and EKO11_1606) or (EKO11_4080 and EKO11_4083 and EKO11_4082 and EKO11_4081)

127. D-glucose transport via PEP:Pyr PTS (periplasm)
   D-Glucose [periplasm] + Phosphoenolpyruvate [cytosol] => D-Glucose 6-phosphate [cytosol] + Pyruvate [cytosol]
   Genes: (EKO11_1311 and EKO11_2155 and EKO11_1313 and EKO11_1312) or (EKO11_1311 and EKO11_2733 and EKO11_1313 and EKO11_1312) or (EKO11_1955 and EKO11_1954 and EKO11_1953 and EKO11_1313 and EKO11_1312)

128. D-galactose transport in via proton symport (periplasm)
   D-Galactose [periplasm] + H+ [periplasm] => D-Galactose [cytosol] + H+ [cytosol]
   Genes: EKO11_0785

129. D-glucose transport in via proton symport (periplasm)
   D-Glucose [periplasm] + H+ [periplasm] => D-Glucose [cytosol] + H+ [cytosol]
   Genes: EKO11_0785

130. D-Glucosamine 6-phosphate transport via phosphate antiport (periplasm)
   D-Glucosamine 6-phosphate [periplasm] + 2 Phosphate [cytosol] => D-Glucosamine 6-phosphate [cytosol] + 2 Phosphate [periplasm]
   Genes: EKO11_0037

131. D-glucosamine transport via PEP:Pyr PTS (periplasm)
   D-Glucosamine [periplasm] + Phosphoenolpyruvate [cytosol] => D-Glucosamine 6-phosphate [cytosol] + Pyruvate [cytosol]
   Genes: EKO11_1955 and EKO11_1954 and EKO11_1953 and EKO11_1313 and EKO11_1312

132. L-glutamine transport via ABC system (periplasm), EC 3.6.3.21
   ATP [cytosol] + L-Glutamine [periplasm] + H2O [cytosol] => ADP [cytosol] + L-Glutamine [cytosol] + H+ [cytosol] + Phosphate [cytosol]
   Genes: EKO11_3075 and EKO11_3076 and EKO11_3077

133. Formaldehyde transport via diffusion (periplasm)
   Formaldehyde [periplasm] <=> Formaldehyde [cytosol]
   Genes: none (spontaneous)

134. L-glutamate transport via ABC system (periplasm), EC 3.6.3.21
   ATP [cytosol] + L-Glutamate [periplasm] + H2O [cytosol] => ADP [cytosol] + L-Glutamate [cytosol] + H+ [cytosol] + Phosphate [cytosol]
   Genes: EKO11_3211 and EKO11_3212 and EKO11_3213 and EKO11_3214

135. 4-aminobutyrate/glutamate antiport (periplasm)
   4-Aminobutanoate [cytosol] + L-Glutamate [periplasm] <=> 4-Aminobutanoate [periplasm] + L-Glutamate [cytosol]
   Genes: EKO11_2328

136. 4-aminobutyrate transport in via proton symport (periplasm)
   4-Aminobutanoate [periplasm] + H+ [periplasm] => 4-Aminobutanoate [cytosol] + H+ [cytosol]
   Genes: EKO11_1108

137. L-glutamate transport via proton symport, reversible (periplasm)
   L-Glutamate [periplasm] + H+ [periplasm] <=> L-Glutamate [cytosol] + H+ [cytosol]
   Genes: EKO11_4243

138. Na+/glutamate symport (periplasm)
   L-Glutamate [periplasm] + Sodium [periplasm] => L-Glutamate [cytosol] + Sodium [cytosol]
   Genes: EKO11_0069

139. Sn-Glycerol 2-phosphate transport via ABC system (periplasm)
   ATP [cytosol] + Glycerol 2-phosphate [periplasm] + H2O [cytosol] => ADP [cytosol] + Glycerol 2-phosphate [cytosol] + H+ [cytosol] + Phosphate [cytosol]
   Genes: EKO11_0291 and EKO11_0290 and EKO11_0293 and EKO11_0292

140. Sn-Glycerol 3-phosphate transport via ABC system (periplasm), EC 3.6.3.20
   ATP [cytosol] + Glycerol 3-phosphate [periplasm] + H2O [cytosol] => ADP [cytosol] + Glycerol 3-phosphate [cytosol] + H+ [cytosol] + Phosphate [cytosol]
   Genes: EKO11_0291 and EKO11_0290 and EKO11_0293 and EKO11_0292

141. Glyceraldehyde facilitated diffusion (periplasm)
   D-Glyceraldehyde [periplasm] <=> D-Glyceraldehyde [cytosol]
   Genes: EKO11_4388

142. Glycerol-3-phosphate : phosphate antiporter (periplasm)
   Glycerol 3-phosphate [periplasm] + Phosphate [cytosol] => Glycerol 3-phosphate [cytosol] + Phosphate [periplasm]
   Genes: EKO11_1521

143. Glycine betaine transport via ABC system (periplasm)
   ATP [cytosol] + Glycine betaine [periplasm] + H2O [cytosol] => ADP [cytosol] + Glycine betaine [cytosol] + H+ [cytosol] + Phosphate [cytosol]
   Genes: EKO11_1626 and EKO11_1625 and EKO11_1624 and EKO11_1623

144. Glycine betaine transport via proton symport (periplasm)
   Glycine betaine [periplasm] + H+ [periplasm] => Glycine betaine [cytosol] + H+ [cytosol]
   Genes: EKO11_1972 or EKO11_4208

145. D-glycerate transport via proton symport, reversible (periplasm)
   (R)-Glycerate [periplasm] + H+ [periplasm] <=> (R)-Glycerate [cytosol] + H+ [cytosol]
   Genes: EKO11_0979 or EKO11_0592

146. Glycolate transport via proton symport, reversible (periplasm)
   Glycolate [periplasm] + H+ [periplasm] <=> Glycolate [cytosol] + H+ [cytosol]
   Genes: EKO11_0746

147. Glycolate transport via sodium symport (periplasm)
   Glycolate [periplasm] + Sodium [periplasm] => Glycolate [cytosol] + Sodium [cytosol]
   Genes: EKO11_4253

148. Glycerol transport via channel (periplasm)
   Glycerol [cytosol] <=> Glycerol [periplasm]
   Genes: EKO11_4388 (can also be spontaneous)

149. Glycine transport in via proton symport (periplasm)
   Glycine [periplasm] + H+ [periplasm] => Glycine [cytosol] + H+ [cytosol]
   Genes: EKO11_4100 or EKO11_1972

150. Glycine transport in via proton symport (periplasm)
   Glycine [periplasm] + H+ [periplasm] <=> Glycine [cytosol] + H+ [cytosol]

151. Glycine transport in via sodium symport (periplasm)
   Glycine [periplasm] + Sodium [periplasm] => Glycine [cytosol] + Sodium [cytosol]
   Genes: EKO11_3904

152. Guanine transport in via proton symport (periplasm)
   Guanine [periplasm] + H+ [periplasm] => Guanine [cytosol] + H+ [cytosol]
   Genes: EKO11_0068

153. Guanine transport via diffusion (periplasm)
   Guanine [periplasm] <=> Guanine [cytosol]

154. H2O transport via diffusion (periplasm)
   H2O [periplasm] <=> H2O [cytosol]
   Genes: EKO11_2961 (can also be spontaneous)

155. H2s transport (periplasm)
   Hydrogen sulfide [cytosol] => Hydrogen sulfide [periplasm]
   Genes: none (spontaneous)

156. Hydrogen transport diffusion (periplasm)
   Hydrogen [periplasm] <=> Hydrogen [cytosol]
   Genes: none (spontaneous)

157. 3-hydroxycinnamic acid transport via proton symport, reversible (periplasm)
   3-hydroxycinnamic acid [periplasm] + H+ [periplasm] <=> 3-hydroxycinnamic acid [cytosol] + H+ [cytosol]
   Genes: EKO11_3489

158. Guanosine transport in via proton symport (periplasm)
   Guanosine [periplasm] + H+ [periplasm] => Guanosine [cytosol] + H+ [cytosol]
   Genes: EKO11_0764

159. L-histidine transport via ABC system (periplasm), EC 3.6.3.21
   ATP [cytosol] + H2O [cytosol] + L-Histidine [periplasm] => ADP [cytosol] + H+ [cytosol] + L-Histidine [cytosol] + Phosphate [cytosol]
   Genes: EKO11_1456 and EKO11_1458 and EKO11_1459 and EKO11_1457

160. L-histidine reversible transport via proton symport (periplasm)
   H+ [periplasm] + L-Histidine [periplasm] <=> H+ [cytosol] + L-Histidine [cytosol]
   Genes: EKO11_3804

161. L-idonate transport via proton symport, reversible (periplasm), EC 3.6.3
   H+ [periplasm] + L-Idonate [periplasm] <=> H+ [cytosol] + L-Idonate [cytosol]
   Genes: EKO11_4048

162. L-homoserineserine efflux via proton symport
   H+ [periplasm] + L-Homoserine [cytosol] => H+ [cytosol] + L-Homoserine [periplasm]
   Genes: EKO11_3073 or EKO11_4533

163. L-isoleucine transport via ABC system (periplasm)
   ATP [cytosol] + H2O [cytosol] + L-Isoleucine [periplasm] => ADP [cytosol] + H+ [cytosol] + L-Isoleucine [cytosol] + Phosphate [cytosol]
   Genes: EKO11_0289 and EKO11_0288 and EKO11_0286 and EKO11_0281 and EKO11_0287

164. L-isoleucine reversible transport via proton symport (periplasm)
   H+ [periplasm] + L-Isoleucine [periplasm] <=> H+ [cytosol] + L-Isoleucine [cytosol]
   Genes: EKO11_3448

165. 3-(3-hydroxyphenyl)propionate transport via proton symport, reversible (periplasm)
   3-(3-hydroxy-phenyl)propionate [periplasm] + H+ [periplasm] <=> 3-(3-hydroxy-phenyl)propionate [cytosol] + H+ [cytosol]
   Genes: EKO11_3489

166. Na+/myo-inositol symporter (periplasm)
   Myo-Inositol [periplasm] + Sodium [periplasm] => Myo-Inositol [cytosol] + Sodium [cytosol]
   Genes: EKO11_0023

167. Inosine transport in via proton symport (periplasm)
   H+ [periplasm] + Inosine [periplasm] => H+ [cytosol] + Inosine [cytosol]
   Genes: EKO11_0764

168. Hypoxanthine transport (periplasm)
   Hypoxanthine [periplasm] <=> Hypoxanthine [cytosol]

169. L-lactate reversible transport via proton symport (periplasm)
   H+ [periplasm] + L-Lactate [periplasm] <=> H+ [cytosol] + L-Lactate [cytosol]
   Genes: EKO11_0746

170. Isethionate transport via ABC system (periplasm)
   ATP [cytosol] + H2O [cytosol] + Isethionic acid [periplasm] => ADP [cytosol] + H+ [cytosol] + Isethionic acid [cytosol] + Phosphate [cytosol]
   Genes: (EKO11_3480 and EKO11_3479 and EKO11_3478) or (EKO11_2894 and EKO11_2897 and EKO11_2896)